Pathway: lipid IV(A) biosynthesis
Organism: Phenylobacterium zucineum (strain HLK1)

Class: Glycolipid biosynthesis

Sub-pathway: lipid IV(A) from (3R)-3-hydroxytetradecanoyl-[acyl-carrier-protein] and UDP-N-acetyl-alpha-D-glucosamine
Step 2 of 6: UDP-3-O-acyl-N-acetylglucosamine deacetylase, gene lpxC (PHZ_c2312), UniProt B4RFF2, EC 3.5.1.108
  a UDP-3-O-[(3R)-3-hydroxyacyl]-N-acetyl-alpha-D-glucosamine + H2O = a UDP-3-O-[(3R)-3-hydroxyacyl]-alpha-D-glucosamine + acetate [RHEA:67816]
  Cofactors: Zn(2+)
  Function: Catalyzes the hydrolysis of UDP-3-O-myristoyl-N-acetylglucosamine to form UDP-3-O-myristoylglucosamine and acetate, the committed step in lipid A biosynthesis.
  Evidence for the pathway: by sequence model
Step 6 of 6: Tetraacyldisaccharide 4'-kinase, gene lpxK (PHZ_c0511), UniProt B4REI3, EC 2.7.1.130
  a lipid A disaccharide + ATP = a lipid IVA + ADP + H(+) [RHEA:67840]
  Evidence for the pathway: by sequence model
